Organism: Ectopseudomonas oleovorans (Pseudomonas oleovorans)

Member: (R)-3-hydroxydecanoyl-ACP:CoA transacylase, gene phaG, UniProt Q9KJH8, EC 2.4.1.-
  Function: Catalyzes the transfer of the acyl moiety from in vitro synthesized 3-hydroxydecanoyl-CoA to acyl carrier protein.

Pathway: polyhydroxyalkanoate biosynthesis (polyester biosynthesis) in Ectopseudomonas oleovorans (Pseudomonas oleovorans).
